Caption: Path A – Disruption of individual l-mycarose (eryB) or d-desosamine (eryC) biosynthetic genes afforded 207–210, 212, and 213. Path B – Heterologous expression of the oleandrosyltransferase (OleG2) from Streptomyces antibioticus in an S. erythraea mutant lacking the endogenous mycarosyltransferase (EryBV). Path C – Expression of the mycaminosyl transferase (TylM2) from the tylosin pathway of Streptomyces fradiae in a triple S. erythraea mutant (SGT2) deficient in desosaminyltransfer (eryCIII−), mycarosyltransfer (eryBV−), and polyketide synthesis (eryA−), generated 216 when the strain was fed tylactone (215). Path D – Novel erythromycin derivates (217 and 218) generated when O-methyltransferase genes (spnI and spnK) from Saccharopolyspora spinosa were heterologously expressed in the S. erythraea SGT2 mutant.
Paper: Natural Product Sugar Biosynthesis and Enzymatic Glycodiversification. Christopher J. Thibodeaux, et al. Angew Chem Int Ed Engl. ;47(51):9814-9859. PMC2796923, F7
Pathway figure: Natural Product Sugar Biosynthesis and Enzymatic Glycodiversification
